Reaction: NADP+ + 5alpha-Pregnan-3alpha,20alpha-diol <-> H+ + NADPH + 3alpha-Hydroxy-5alpha-pregnan-20-one (SABIO-RK)

Homo sapiens: 20alpha-hydroxysteroid dehydrogenase (EC 1.1.1.149), AKR1C4 (P17516). Source: Selective and potent inhibitors of human 20alpha-hydroxysteroid dehydrogenase (AKR1C1) that metabolizes neurosteroids derived from progesterone (PMID 12604236).
  - 3alpha-Hydroxy-5alpha-pregnan-20-one + NADPH + H+ => 5alpha-Pregnan-3alpha,20alpha-diol + NADP+; recombinant; pH 7, 25 °C; kcat/Km(3alpha-Hydroxy-5alpha-pregnan-20-one) 1.117e+04 M^-1 s^-1, Km(3alpha-Hydroxy-5alpha-pregnan-20-one) 9e-07 M, concentration(NADPH) 0.0001 M, kcat 0.01 s^-1
Homo sapiens: 20alpha-hydroxysteroid dehydrogenase (EC 1.1.1.149), AKR1C2 (P52895). Source: Selective and potent inhibitors of human 20alpha-hydroxysteroid dehydrogenase (AKR1C1) that metabolizes neurosteroids derived from progesterone (PMID 12604236).
  - 3alpha-Hydroxy-5alpha-pregnan-20-one + H+ + NADPH => 5alpha-Pregnan-3alpha,20alpha-diol + NADP+; recombinant; pH 7, 25 °C; concentration(NADPH) 0.0001 M, kcat 0.004333 s^-1, Km(3alpha-Hydroxy-5alpha-pregnan-20-one) 3.1e-06 M, kcat/Km(3alpha-Hydroxy-5alpha-pregnan-20-one) 1333 M^-1 s^-1
Homo sapiens: 20alpha-hydroxysteroid dehydrogenase (EC 1.1.1.149), AKR1C1 (Q04828). Source: Selective and potent inhibitors of human 20alpha-hydroxysteroid dehydrogenase (AKR1C1) that metabolizes neurosteroids derived from progesterone (PMID 12604236).
  - H+ + 3alpha-Hydroxy-5alpha-pregnan-20-one + NADPH => 5alpha-Pregnan-3alpha,20alpha-diol + NADP+; recombinant; pH 7, 25 °C; kcat 0.07333 s^-1, concentration(NADPH) 0.0001 M, kcat/Km(3alpha-Hydroxy-5alpha-pregnan-20-one) 3.667e+04 M^-1 s^-1, Km(3alpha-Hydroxy-5alpha-pregnan-20-one) 2e-06 M
Homo sapiens: 20alpha-hydroxysteroid dehydrogenase (EC 1.1.1.149), AKR1C1 (Q04828). Source: Factorizing the role of a critical leucine residue in the binding of substrate to human 20alpha-hydroxysteroid dehydrogenase (AKR1C1): molecular modeling and kinetic studies of the Leu308Val mutant enzyme (PMID 20656485).
  - 5alpha-Pregnan-3alpha,20alpha-diol + NADP+ => 3alpha-Hydroxy-5alpha-pregnan-20-one + NADPH + H+
  values for mutant L308V, pH 7.4, 25.0 °C: Km(5alpha-Pregnan-3alpha,20alpha-diol) 4e-07 M, kcat/Km(5alpha-Pregnan-3alpha,20alpha-diol) 2.667e+05 M^-1 s^-1
Tetrahymena pyriformis: 20alpha-hydroxysteroid dehydrogenase (EC 1.1.1.149), P35430. Source: Purification and characterization of a novel dimeric 20 alpha-hydroxysteroid dehydrogenase from Tetrahymena pyriformis (PMID 8280099).
  - 5alpha-Pregnan-3alpha,20alpha-diol + NADP+ => NADPH + H+ + 3alpha-Hydroxy-5alpha-pregnan-20-one